BioModels MODEL9086953089: Hayer2005_CaMKII_model3 (part 2 of 2)

Publication: PMID 16110334

54. PKA_minus_active_slash_phosph_minus_PDE_1: AC_slash_cAMP_minus_PDE [geometry] + PKA_minus_active [geometry] <=> PKA_minus_active_slash_phosph_minus_PDE_slash_phosph_minus_PDE_cplx [geometry]
   rate = k1 * AC_slash_cAMP_minus_PDE * PKA_minus_active - k2 * PKA_minus_active_slash_phosph_minus_PDE_slash_phosph_minus_PDE_cplx
   with k1 = 5.39995e-16 litre^2 10^-6 mole^-1 second^-1, k2 = 3.24e-15 litre second^-1
   Same rates as PKA-phosph-I1
55. PKA_minus_active_slash_phosph_minus_PDE_2: PKA_minus_active_slash_phosph_minus_PDE_slash_phosph_minus_PDE_cplx [geometry] => AC_slash_cAMP_minus_PDE_star_ [geometry] + PKA_minus_active [geometry]
   rate = k3 * PKA_minus_active_slash_phosph_minus_PDE_slash_phosph_minus_PDE_cplx
   with k3 = 8.1e-16 litre second^-1
56. CaMKII_slash_tot_CaM_CaMKII_slash_CaM_act_305_1: CaMKII_slash_CaMKII_minus_thr286 [geometry] + CaMKII_slash_tot_CaM_CaMKII [geometry] <=> CaMKII_slash_tot_CaM_CaMKII_slash_CaM_act_305_slash_CaM_act_305_cplx [geometry]
   rate = k1 * CaMKII_slash_CaMKII_minus_thr286 * CaMKII_slash_tot_CaM_CaMKII - k2 * CaMKII_slash_tot_CaM_CaMKII_slash_CaM_act_305_slash_CaM_act_305_cplx
   with k1 = 1.18944e-17 litre^2 10^-6 mole^-1 second^-1, k2 = 2.16e-15 litre second^-1
   Rates from autocamtide phosphorylation, from Hanson and Schulman JBC 267:24 17216-17224 1992. Jan 1 1998: Speed up 12x to match fig 5.
57. CaMKII_slash_tot_CaM_CaMKII_slash_CaM_act_305_2: CaMKII_slash_tot_CaM_CaMKII_slash_CaM_act_305_slash_CaM_act_305_cplx [geometry] => CaMKII_slash_CaMKII_star__star__star_ [geometry] + CaMKII_slash_tot_CaM_CaMKII [geometry]
   rate = k3 * CaMKII_slash_tot_CaM_CaMKII_slash_CaM_act_305_slash_CaM_act_305_cplx
   with k3 = 5.4e-16 litre second^-1
58. CaMKII_slash_tot_CaM_CaMKII_slash_CaM_act_286_1: CaMKII_slash_CaMKII_minus_CaM [geometry] + CaMKII_slash_tot_CaM_CaMKII [geometry] <=> CaMKII_slash_tot_CaM_CaMKII_slash_CaM_act_286_slash_CaM_act_286_cplx [geometry]
   rate = k1 * CaMKII_slash_CaMKII_minus_CaM * CaMKII_slash_tot_CaM_CaMKII - k2 * CaMKII_slash_tot_CaM_CaMKII_slash_CaM_act_286_slash_CaM_act_286_cplx
   with k1 = 9.91197e-19 litre^2 10^-6 mole^-1 second^-1, k2 = 1.8e-16 litre second^-1
59. CaMKII_slash_tot_CaM_CaMKII_slash_CaM_act_286_2: CaMKII_slash_tot_CaM_CaMKII_slash_CaM_act_286_slash_CaM_act_286_cplx [geometry] => CaMKII_slash_CaMKII_minus_thr286_star__minus_CaM [geometry] + CaMKII_slash_tot_CaM_CaMKII [geometry]
   rate = k3 * CaMKII_slash_tot_CaM_CaMKII_slash_CaM_act_286_slash_CaM_act_286_cplx
   with k3 = 4.5e-17 litre second^-1
60. CaMKII_slash_tot_autonomous_CaMKII_slash_auton_305_1: CaMKII_slash_CaMKII_minus_thr286 [geometry] + CaMKII_slash_tot_autonomous_CaMKII [geometry] <=> CaMKII_slash_tot_autonomous_CaMKII_slash_auton_305_slash_auton_305_cplx [geometry]
   rate = k1 * CaMKII_slash_CaMKII_minus_thr286 * CaMKII_slash_tot_autonomous_CaMKII - k2 * CaMKII_slash_tot_autonomous_CaMKII_slash_auton_305_slash_auton_305_cplx
   with k1 = 7.71428e-18 litre^2 10^-6 mole^-1 second^-1, k2 = 2.16e-15 litre second^-1
   See Hanson and Schulman again, for afterburst rates of phosph.
61. CaMKII_slash_tot_autonomous_CaMKII_slash_auton_305_2: CaMKII_slash_tot_autonomous_CaMKII_slash_auton_305_slash_auton_305_cplx [geometry] => CaMKII_slash_CaMKII_star__star__star_ [geometry] + CaMKII_slash_tot_autonomous_CaMKII [geometry]
   rate = k3 * CaMKII_slash_tot_autonomous_CaMKII_slash_auton_305_slash_auton_305_cplx
   with k3 = 5.4e-16 litre second^-1
62. CaMKII_slash_tot_autonomous_CaMKII_slash_auton_286_1: CaMKII_slash_CaMKII_minus_CaM [geometry] + CaMKII_slash_tot_autonomous_CaMKII [geometry] <=> CaMKII_slash_tot_autonomous_CaMKII_slash_auton_286_slash_auton_286_cplx [geometry]
   rate = k1 * CaMKII_slash_CaMKII_minus_CaM * CaMKII_slash_tot_autonomous_CaMKII - k2 * CaMKII_slash_tot_autonomous_CaMKII_slash_auton_286_slash_auton_286_cplx
   with k1 = 6.42881e-19 litre^2 10^-6 mole^-1 second^-1, k2 = 1.8e-16 litre second^-1
63. CaMKII_slash_tot_autonomous_CaMKII_slash_auton_286_2: CaMKII_slash_tot_autonomous_CaMKII_slash_auton_286_slash_auton_286_cplx [geometry] => CaMKII_slash_CaMKII_minus_thr286_star__minus_CaM [geometry] + CaMKII_slash_tot_autonomous_CaMKII [geometry]
   rate = k3 * CaMKII_slash_tot_autonomous_CaMKII_slash_auton_286_slash_auton_286_cplx
   with k3 = 4.5e-17 litre second^-1
64. PP2A_slash_PP2A_minus_dephosph_minus_I1_1: PP1_slash_I1_star_ [geometry] + PP2A [geometry] <=> PP2A_slash_PP2A_minus_dephosph_minus_I1_slash_PP2A_minus_dephosph_minus_I1_cplx [geometry]
   rate = k1 * PP1_slash_I1_star_ * PP2A - k2 * PP2A_slash_PP2A_minus_dephosph_minus_I1_slash_PP2A_minus_dephosph_minus_I1_cplx
   with k1 = 5.81256e-17 litre^2 10^-6 mole^-1 second^-1, k2 = 7.50006e-16 litre second^-1
   PP2A does most of the dephosph of I1 at basal Ca levels. See the review by Cohen in Ann Rev Biochem 1989. For now, lets halve Km. k1 was 3.3e-6, now 6.6e-6
65. PP2A_slash_PP2A_minus_dephosph_minus_I1_2: PP2A_slash_PP2A_minus_dephosph_minus_I1_slash_PP2A_minus_dephosph_minus_I1_cplx [geometry] => PP1_slash_I1 [geometry] + PP2A [geometry]
   rate = k3 * PP2A_slash_PP2A_minus_dephosph_minus_I1_slash_PP2A_minus_dephosph_minus_I1_cplx
   with k3 = 1.8e-16 litre second^-1
66. PP2A_slash_PP2A_minus_dephosph_minus_PP1_minus_I_star__1: PP1_slash_PP1_minus_I1_star_ [geometry] + PP2A [geometry] <=> PP2A_slash_PP2A_minus_dephosph_minus_PP1_minus_I_star__slash_PP2A_minus_dephosph_minus_PP1_minus_I_star__cplx [geometry]
   rate = k1 * PP1_slash_PP1_minus_I1_star_ * PP2A - k2 * PP2A_slash_PP2A_minus_dephosph_minus_PP1_minus_I_star__slash_PP2A_minus_dephosph_minus_PP1_minus_I_star__cplx
   with k1 = 5.81256e-17 litre^2 10^-6 mole^-1 second^-1, k2 = 7.50006e-16 litre second^-1
   k1 changed from 3.3e-6 to 6.6e-6
67. PP2A_slash_PP2A_minus_dephosph_minus_PP1_minus_I_star__2: PP2A_slash_PP2A_minus_dephosph_minus_PP1_minus_I_star__slash_PP2A_minus_dephosph_minus_PP1_minus_I_star__cplx [geometry] => PP1_slash_PP1_minus_I1 [geometry] + PP2A [geometry]
   rate = k3 * PP2A_slash_PP2A_minus_dephosph_minus_PP1_minus_I_star__slash_PP2A_minus_dephosph_minus_PP1_minus_I_star__cplx
   with k3 = 1.8e-16 litre second^-1
68. PP2A_slash_PP2A_minus_dephosph_minus_I1_PSD_1: PP1_PSD_slash_I1_star_ [geometry_sbo_1_sbc_] + PP2A [geometry] <=> PP2A_slash_PP2A_minus_dephosph_minus_I1_PSD_slash_PP2A_minus_dephosph_minus_I1_PSD_cplx [geometry]
   rate = k1 * PP1_PSD_slash_I1_star_ * PP2A - k2 * PP2A_slash_PP2A_minus_dephosph_minus_I1_PSD_slash_PP2A_minus_dephosph_minus_I1_PSD_cplx
   with k1 = 6.4584e-18 litre^2 10^-6 mole^-1 second^-1, k2 = 7.50006e-16 litre second^-1
   PP2A does most of the dephosph of I1 at basal Ca levels. See the review by Cohen in Ann Rev Biochem 1989. For now, lets halve Km. k1 was 3.3e-6, now 6.6e-6
69. PP2A_slash_PP2A_minus_dephosph_minus_I1_PSD_2: PP2A_slash_PP2A_minus_dephosph_minus_I1_PSD_slash_PP2A_minus_dephosph_minus_I1_PSD_cplx [geometry] => PP1_PSD_slash_I1 [geometry_sbo_1_sbc_] + PP2A [geometry]
   rate = k3 * PP2A_slash_PP2A_minus_dephosph_minus_I1_PSD_slash_PP2A_minus_dephosph_minus_I1_PSD_cplx
   with k3 = 1.8e-16 litre second^-1
70. PP2A_slash_PP2A_minus_dephosph_minus_PP1_minus_I_star__PSD_1: PP1_PSD_slash_PP1_minus_I1_star_ [geometry_sbo_1_sbc_] + PP2A [geometry] <=> PP2A_slash_PP2A_minus_dephosph_minus_PP1_minus_I_star__PSD_slash_PP2A_minus_dephosph_minus_PP1_minus_I_star__PSD_cplx [geometry]
   rate = k1 * PP1_PSD_slash_PP1_minus_I1_star_ * PP2A - k2 * PP2A_slash_PP2A_minus_dephosph_minus_PP1_minus_I_star__PSD_slash_PP2A_minus_dephosph_minus_PP1_minus_I_star__PSD_cplx
   with k1 = 6.4584e-18 litre^2 10^-6 mole^-1 second^-1, k2 = 7.50006e-16 litre second^-1
   k1 changed from 3.3e-6 to 6.6e-6
71. PP2A_slash_PP2A_minus_dephosph_minus_PP1_minus_I_star__PSD_2: PP2A_slash_PP2A_minus_dephosph_minus_PP1_minus_I_star__PSD_slash_PP2A_minus_dephosph_minus_PP1_minus_I_star__PSD_cplx [geometry] => PP1_PSD_slash_PP1_minus_I1 [geometry_sbo_1_sbc_] + PP2A [geometry]
   rate = k3 * PP2A_slash_PP2A_minus_dephosph_minus_PP1_minus_I_star__PSD_slash_PP2A_minus_dephosph_minus_PP1_minus_I_star__PSD_cplx
   with k3 = 1.8e-16 litre second^-1
72. CaNAB_minus_Ca4_slash_dephosph_inhib1_noCaM_1: PP1_slash_I1_star_ [geometry] + CaNAB_minus_Ca4 [geometry] <=> CaNAB_minus_Ca4_slash_dephosph_inhib1_noCaM_slash_dephosph_inhib1_noCaM_cplx [geometry]
   rate = k1 * PP1_slash_I1_star_ * CaNAB_minus_Ca4 - k2 * CaNAB_minus_Ca4_slash_dephosph_inhib1_noCaM_slash_dephosph_inhib1_noCaM_cplx
   with k1 = 3.07798e-18 litre^2 10^-6 mole^-1 second^-1, k2 = 1.224e-17 litre second^-1
   The rates here are so slow I do not know if we should even bother with this enz reacn. These numbers are from Liu and Storm. Other refs suggest that the Km stays the same but the Vmax goes to 10% of the CaM stim levels. Prev: k1=2.2e-9, k2 = 0.0052, k3 = 0.0013 New : k1=5.7e-8, k2=.136, k3=.034
73. CaNAB_minus_Ca4_slash_dephosph_inhib1_noCaM_2: CaNAB_minus_Ca4_slash_dephosph_inhib1_noCaM_slash_dephosph_inhib1_noCaM_cplx [geometry] => PP1_slash_I1 [geometry] + CaNAB_minus_Ca4 [geometry]
   rate = k3 * CaNAB_minus_Ca4_slash_dephosph_inhib1_noCaM_slash_dephosph_inhib1_noCaM_cplx
   with k3 = 3.06e-18 litre second^-1
74. CaNAB_minus_Ca4_slash_dephosph_inhib1_noCaM_PSD_1: PP1_PSD_slash_I1_star_ [geometry_sbo_1_sbc_] + CaNAB_minus_Ca4 [geometry] <=> CaNAB_minus_Ca4_slash_dephosph_inhib1_noCaM_PSD_slash_dephosph_inhib1_noCaM_PSD_cplx [geometry]
   rate = k1 * PP1_PSD_slash_I1_star_ * CaNAB_minus_Ca4 - k2 * CaNAB_minus_Ca4_slash_dephosph_inhib1_noCaM_PSD_slash_dephosph_inhib1_noCaM_PSD_cplx
   with k1 = 3.42004e-19 litre^2 10^-6 mole^-1 second^-1, k2 = 1.224e-17 litre second^-1
   The rates here are so slow I do not know if we should even bother with this enz reacn. These numbers are from Liu and Storm. Other refs suggest that the Km stays the same but the Vmax goes to 10% of the CaM stim levels. Prev: k1=2.2e-9, k2 = 0.0052, k3 = 0.0013 New : k1=5.7e-8, k2=.136, k3=.034
75. CaNAB_minus_Ca4_slash_dephosph_inhib1_noCaM_PSD_2: CaNAB_minus_Ca4_slash_dephosph_inhib1_noCaM_PSD_slash_dephosph_inhib1_noCaM_PSD_cplx [geometry] => PP1_PSD_slash_I1 [geometry_sbo_1_sbc_] + CaNAB_minus_Ca4 [geometry]
   rate = k3 * CaNAB_minus_Ca4_slash_dephosph_inhib1_noCaM_PSD_slash_dephosph_inhib1_noCaM_PSD_cplx
   with k3 = 3.06e-18 litre second^-1
76. tot_minus_auto_minus_PSD_slash_auton_minus_305_minus_PSD_1: CaMKII_minus_thr286_minus_PSD [geometry_sbo_1_sbc_] + tot_minus_auto_minus_PSD [geometry_sbo_1_sbc_] <=> tot_minus_auto_minus_PSD_slash_auton_minus_305_minus_PSD_slash_auton_minus_305_minus_PSD_cplx [geometry_sbo_1_sbc_]
   rate = k1 * CaMKII_minus_thr286_minus_PSD * tot_minus_auto_minus_PSD - k2 * tot_minus_auto_minus_PSD_slash_auton_minus_305_minus_PSD_slash_auton_minus_305_minus_PSD_cplx
   with k1 = 6e-19 litre^2 10^-6 mole^-1 second^-1, k2 = 2.4e-16 litre second^-1
77. tot_minus_auto_minus_PSD_slash_auton_minus_305_minus_PSD_2: tot_minus_auto_minus_PSD_slash_auton_minus_305_minus_PSD_slash_auton_minus_305_minus_PSD_cplx [geometry_sbo_1_sbc_] => CaMKII_star__star__star__minus_PSD [geometry_sbo_1_sbc_] + tot_minus_auto_minus_PSD [geometry_sbo_1_sbc_]
   rate = k3 * tot_minus_auto_minus_PSD_slash_auton_minus_305_minus_PSD_slash_auton_minus_305_minus_PSD_cplx
   with k3 = 6e-17 litre second^-1
78. tot_minus_auto_minus_PSD_slash_auton_minus_286_minus_PSD_1: CaMKII_minus_CaM_minus_PSD [geometry_sbo_1_sbc_] + tot_minus_auto_minus_PSD [geometry_sbo_1_sbc_] <=> tot_minus_auto_minus_PSD_slash_auton_minus_286_minus_PSD_slash_auton_minus_286_minus_PSD_cplx [geometry_sbo_1_sbc_]
   rate = k1 * CaMKII_minus_CaM_minus_PSD * tot_minus_auto_minus_PSD - k2 * tot_minus_auto_minus_PSD_slash_auton_minus_286_minus_PSD_slash_auton_minus_286_minus_PSD_cplx
   with k1 = 4.99998e-20 litre^2 10^-6 mole^-1 second^-1, k2 = 2e-17 litre second^-1
79. tot_minus_auto_minus_PSD_slash_auton_minus_286_minus_PSD_2: tot_minus_auto_minus_PSD_slash_auton_minus_286_minus_PSD_slash_auton_minus_286_minus_PSD_cplx [geometry_sbo_1_sbc_] => CaMKII_minus_thr286_minus_CaM_minus_PSD [geometry_sbo_1_sbc_] + tot_minus_auto_minus_PSD [geometry_sbo_1_sbc_]
   rate = k3 * tot_minus_auto_minus_PSD_slash_auton_minus_286_minus_PSD_slash_auton_minus_286_minus_PSD_cplx
   with k3 = 5e-18 litre second^-1
80. tot_minus_auto_minus_PSD_slash_auton_minus_autoph_1: CaMKII_minus_PSD [geometry_sbo_1_sbc_] + tot_minus_auto_minus_PSD [geometry_sbo_1_sbc_] <=> tot_minus_auto_minus_PSD_slash_auton_minus_autoph_slash_auton_minus_autoph_cplx [geometry_sbo_1_sbc_]
   rate = k1 * CaMKII_minus_PSD * tot_minus_auto_minus_PSD - k2 * tot_minus_auto_minus_PSD_slash_auton_minus_autoph_slash_auton_minus_autoph_cplx
   with k1 = 1.99998e-19 litre^2 10^-6 mole^-1 second^-1, k2 = 8e-17 litre second^-1
81. tot_minus_auto_minus_PSD_slash_auton_minus_autoph_2: tot_minus_auto_minus_PSD_slash_auton_minus_autoph_slash_auton_minus_autoph_cplx [geometry_sbo_1_sbc_] => CaMKII_minus_thr286_minus_PSD [geometry_sbo_1_sbc_] + tot_minus_auto_minus_PSD [geometry_sbo_1_sbc_]
   rate = k3 * tot_minus_auto_minus_PSD_slash_auton_minus_autoph_slash_auton_minus_autoph_cplx
   with k3 = 2e-17 litre second^-1
82. PP1_minus_active_PSD_slash_Deph_minus_thr286_1: CaMKII_minus_thr286_minus_CaM_minus_PSD [geometry_sbo_1_sbc_] + PP1_minus_active_PSD [geometry_sbo_1_sbc_] <=> PP1_minus_active_PSD_slash_Deph_minus_thr286_slash_Deph_minus_thr286_cplx [geometry_sbo_1_sbc_]
   rate = k1 * CaMKII_minus_thr286_minus_CaM_minus_PSD * PP1_minus_active_PSD - k2 * PP1_minus_active_PSD_slash_Deph_minus_thr286_slash_Deph_minus_thr286_cplx
   with k1 = 4.99998e-18 litre^2 10^-6 mole^-1 second^-1, k2 = 8e-18 litre second^-1
83. PP1_minus_active_PSD_slash_Deph_minus_thr286_2: PP1_minus_active_PSD_slash_Deph_minus_thr286_slash_Deph_minus_thr286_cplx [geometry_sbo_1_sbc_] => CaMKII_minus_CaM_minus_PSD [geometry_sbo_1_sbc_] + PP1_minus_active_PSD [geometry_sbo_1_sbc_]
   rate = k3 * PP1_minus_active_PSD_slash_Deph_minus_thr286_slash_Deph_minus_thr286_cplx
   with k3 = 2e-18 litre second^-1
84. PP1_minus_active_PSD_slash_Deph_minus_thr286b_1: CaMKII_minus_thr286_minus_PSD [geometry_sbo_1_sbc_] + PP1_minus_active_PSD [geometry_sbo_1_sbc_] <=> PP1_minus_active_PSD_slash_Deph_minus_thr286b_slash_Deph_minus_thr286b_cplx [geometry_sbo_1_sbc_]
   rate = k1 * CaMKII_minus_thr286_minus_PSD * PP1_minus_active_PSD - k2 * PP1_minus_active_PSD_slash_Deph_minus_thr286b_slash_Deph_minus_thr286b_cplx
   with k1 = 4.99998e-18 litre^2 10^-6 mole^-1 second^-1, k2 = 8e-18 litre second^-1
85. PP1_minus_active_PSD_slash_Deph_minus_thr286b_2: PP1_minus_active_PSD_slash_Deph_minus_thr286b_slash_Deph_minus_thr286b_cplx [geometry_sbo_1_sbc_] => CaMKII_minus_PSD [geometry_sbo_1_sbc_] + PP1_minus_active_PSD [geometry_sbo_1_sbc_]
   rate = k3 * PP1_minus_active_PSD_slash_Deph_minus_thr286b_slash_Deph_minus_thr286b_cplx
   with k3 = 2e-18 litre second^-1
86. PP1_minus_active_PSD_slash_Deph_minus_thr305_1: CaMKII_star__star__star__minus_PSD [geometry_sbo_1_sbc_] + PP1_minus_active_PSD [geometry_sbo_1_sbc_] <=> PP1_minus_active_PSD_slash_Deph_minus_thr305_slash_Deph_minus_thr305_cplx [geometry_sbo_1_sbc_]
   rate = k1 * CaMKII_star__star__star__minus_PSD * PP1_minus_active_PSD - k2 * PP1_minus_active_PSD_slash_Deph_minus_thr305_slash_Deph_minus_thr305_cplx
   with k1 = 4.99998e-18 litre^2 10^-6 mole^-1 second^-1, k2 = 8e-18 litre second^-1
87. PP1_minus_active_PSD_slash_Deph_minus_thr305_2: PP1_minus_active_PSD_slash_Deph_minus_thr305_slash_Deph_minus_thr305_cplx [geometry_sbo_1_sbc_] => CaMKII_minus_thr286_minus_PSD [geometry_sbo_1_sbc_] + PP1_minus_active_PSD [geometry_sbo_1_sbc_]
   rate = k3 * PP1_minus_active_PSD_slash_Deph_minus_thr305_slash_Deph_minus_thr305_cplx
   with k3 = 2e-18 litre second^-1
88. PP1_minus_active_PSD_slash_Deph_minus_thr286c_1: CaMKII_star__star__star__minus_PSD [geometry_sbo_1_sbc_] + PP1_minus_active_PSD [geometry_sbo_1_sbc_] <=> PP1_minus_active_PSD_slash_Deph_minus_thr286c_slash_Deph_minus_thr286c_cplx [geometry_sbo_1_sbc_]
   rate = k1 * CaMKII_star__star__star__minus_PSD * PP1_minus_active_PSD - k2 * PP1_minus_active_PSD_slash_Deph_minus_thr286c_slash_Deph_minus_thr286c_cplx
   with k1 = 4.99998e-18 litre^2 10^-6 mole^-1 second^-1, k2 = 8e-18 litre second^-1
89. PP1_minus_active_PSD_slash_Deph_minus_thr286c_2: PP1_minus_active_PSD_slash_Deph_minus_thr286c_slash_Deph_minus_thr286c_cplx [geometry_sbo_1_sbc_] => CaMKII_minus_thr305_minus_PSD [geometry_sbo_1_sbc_] + PP1_minus_active_PSD [geometry_sbo_1_sbc_]
   rate = k3 * PP1_minus_active_PSD_slash_Deph_minus_thr286c_slash_Deph_minus_thr286c_cplx
   with k3 = 2e-18 litre second^-1
90. PP1_minus_active_PSD_slash_Deph_minus_thr305a_1: CaMKII_minus_thr305_minus_PSD [geometry_sbo_1_sbc_] + PP1_minus_active_PSD [geometry_sbo_1_sbc_] <=> PP1_minus_active_PSD_slash_Deph_minus_thr305a_slash_Deph_minus_thr305a_cplx [geometry_sbo_1_sbc_]
   rate = k1 * CaMKII_minus_thr305_minus_PSD * PP1_minus_active_PSD - k2 * PP1_minus_active_PSD_slash_Deph_minus_thr305a_slash_Deph_minus_thr305a_cplx
   with k1 = 4.99998e-18 litre^2 10^-6 mole^-1 second^-1, k2 = 8e-18 litre second^-1
91. PP1_minus_active_PSD_slash_Deph_minus_thr305a_2: PP1_minus_active_PSD_slash_Deph_minus_thr305a_slash_Deph_minus_thr305a_cplx [geometry_sbo_1_sbc_] => CaMKII_minus_PSD [geometry_sbo_1_sbc_] + PP1_minus_active_PSD [geometry_sbo_1_sbc_]
   rate = k3 * PP1_minus_active_PSD_slash_Deph_minus_thr305a_slash_Deph_minus_thr305a_cplx
   with k3 = 2e-18 litre second^-1
92. CaM_Ca_n_minus_CaNAB_slash_dephosph_inhib1_1: PP1_slash_I1_star_ [geometry] + CaM_Ca_n_minus_CaNAB [geometry] <=> CaM_Ca_n_minus_CaNAB_slash_dephosph_inhib1_slash_dephosph_inhib1_cplx [geometry]
   rate = k1 * PP1_slash_I1_star_ * CaM_Ca_n_minus_CaNAB - k2 * CaM_Ca_n_minus_CaNAB_slash_dephosph_inhib1_slash_dephosph_inhib1_cplx
   with k1 = 3.07798e-17 litre^2 10^-6 mole^-1 second^-1, k2 = 1.224e-16 litre second^-1
93. CaM_Ca_n_minus_CaNAB_slash_dephosph_inhib1_2: CaM_Ca_n_minus_CaNAB_slash_dephosph_inhib1_slash_dephosph_inhib1_cplx [geometry] => PP1_slash_I1 [geometry] + CaM_Ca_n_minus_CaNAB [geometry]
   rate = k3 * CaM_Ca_n_minus_CaNAB_slash_dephosph_inhib1_slash_dephosph_inhib1_cplx
   with k3 = 3.06e-17 litre second^-1
94. CaM_Ca_n_minus_CaNAB_slash_dephosph_minus_PP1_minus_I_star__1: PP1_slash_PP1_minus_I1_star_ [geometry] + CaM_Ca_n_minus_CaNAB [geometry] <=> CaM_Ca_n_minus_CaNAB_slash_dephosph_minus_PP1_minus_I_star__slash_dephosph_minus_PP1_minus_I_star__cplx [geometry]
   rate = k1 * PP1_slash_PP1_minus_I1_star_ * CaM_Ca_n_minus_CaNAB - k2 * CaM_Ca_n_minus_CaNAB_slash_dephosph_minus_PP1_minus_I_star__slash_dephosph_minus_PP1_minus_I_star__cplx
   with k1 = 3.07798e-17 litre^2 10^-6 mole^-1 second^-1, k2 = 1.224e-16 litre second^-1
95. CaM_Ca_n_minus_CaNAB_slash_dephosph_minus_PP1_minus_I_star__2: CaM_Ca_n_minus_CaNAB_slash_dephosph_minus_PP1_minus_I_star__slash_dephosph_minus_PP1_minus_I_star__cplx [geometry] => PP1_slash_PP1_minus_I1 [geometry] + CaM_Ca_n_minus_CaNAB [geometry]
   rate = k3 * CaM_Ca_n_minus_CaNAB_slash_dephosph_minus_PP1_minus_I_star__slash_dephosph_minus_PP1_minus_I_star__cplx
   with k3 = 3.06e-17 litre second^-1
96. CaM_Ca_n_minus_CaNAB_slash_dephosph_inhib1_PSD_1: PP1_PSD_slash_I1_star_ [geometry_sbo_1_sbc_] + CaM_Ca_n_minus_CaNAB [geometry] <=> CaM_Ca_n_minus_CaNAB_slash_dephosph_inhib1_PSD_slash_dephosph_inhib1_PSD_cplx [geometry]
   rate = k1 * PP1_PSD_slash_I1_star_ * CaM_Ca_n_minus_CaNAB - k2 * CaM_Ca_n_minus_CaNAB_slash_dephosph_inhib1_PSD_slash_dephosph_inhib1_PSD_cplx
   with k1 = 3.42004e-18 litre^2 10^-6 mole^-1 second^-1, k2 = 1.224e-16 litre second^-1
97. CaM_Ca_n_minus_CaNAB_slash_dephosph_inhib1_PSD_2: CaM_Ca_n_minus_CaNAB_slash_dephosph_inhib1_PSD_slash_dephosph_inhib1_PSD_cplx [geometry] => PP1_PSD_slash_I1 [geometry_sbo_1_sbc_] + CaM_Ca_n_minus_CaNAB [geometry]
   rate = k3 * CaM_Ca_n_minus_CaNAB_slash_dephosph_inhib1_PSD_slash_dephosph_inhib1_PSD_cplx
   with k3 = 3.06e-17 litre second^-1
98. CaM_Ca_n_minus_CaNAB_slash_dephosph_minus_PP1_minus_I_star__PSD_1: PP1_PSD_slash_PP1_minus_I1_star_ [geometry_sbo_1_sbc_] + CaM_Ca_n_minus_CaNAB [geometry] <=> CaM_Ca_n_minus_CaNAB_slash_dephosph_minus_PP1_minus_I_star__PSD_slash_dephosph_minus_PP1_minus_I_star__PSD_cplx [geometry]
   rate = k1 * PP1_PSD_slash_PP1_minus_I1_star_ * CaM_Ca_n_minus_CaNAB - k2 * CaM_Ca_n_minus_CaNAB_slash_dephosph_minus_PP1_minus_I_star__PSD_slash_dephosph_minus_PP1_minus_I_star__PSD_cplx
   with k1 = 3.42004e-18 litre^2 10^-6 mole^-1 second^-1, k2 = 1.224e-16 litre second^-1
99. CaM_Ca_n_minus_CaNAB_slash_dephosph_minus_PP1_minus_I_star__PSD_2: CaM_Ca_n_minus_CaNAB_slash_dephosph_minus_PP1_minus_I_star__PSD_slash_dephosph_minus_PP1_minus_I_star__PSD_cplx [geometry] => PP1_PSD_slash_PP1_minus_I1 [geometry_sbo_1_sbc_] + CaM_Ca_n_minus_CaNAB [geometry]
   rate = k3 * CaM_Ca_n_minus_CaNAB_slash_dephosph_minus_PP1_minus_I_star__PSD_slash_dephosph_minus_PP1_minus_I_star__PSD_cplx
   with k3 = 3.06e-17 litre second^-1
100. tot_minus_CaM_minus_CaMKII_minus_PSD_slash_CaM_minus_act_minus_305_minus_PSD_1: CaMKII_minus_thr286_minus_PSD [geometry_sbo_1_sbc_] + tot_minus_CaM_minus_CaMKII_minus_PSD [geometry_sbo_1_sbc_] <=> tot_minus_CaM_minus_CaMKII_minus_PSD_slash_CaM_minus_act_minus_305_minus_PSD_slash_CaM_minus_act_minus_305_minus_PSD_cplx [geometry_sbo_1_sbc_]
   rate = k1 * CaMKII_minus_thr286_minus_PSD * tot_minus_CaM_minus_CaMKII_minus_PSD - k2 * tot_minus_CaM_minus_CaMKII_minus_PSD_slash_CaM_minus_act_minus_305_minus_PSD_slash_CaM_minus_act_minus_305_minus_PSD_cplx
   with k1 = 9.375e-19 litre^2 10^-6 mole^-1 second^-1, k2 = 2.4e-16 litre second^-1
101. tot_minus_CaM_minus_CaMKII_minus_PSD_slash_CaM_minus_act_minus_305_minus_PSD_2: tot_minus_CaM_minus_CaMKII_minus_PSD_slash_CaM_minus_act_minus_305_minus_PSD_slash_CaM_minus_act_minus_305_minus_PSD_cplx [geometry_sbo_1_sbc_] => CaMKII_star__star__star__minus_PSD [geometry_sbo_1_sbc_] + tot_minus_CaM_minus_CaMKII_minus_PSD [geometry_sbo_1_sbc_]
   rate = k3 * tot_minus_CaM_minus_CaMKII_minus_PSD_slash_CaM_minus_act_minus_305_minus_PSD_slash_CaM_minus_act_minus_305_minus_PSD_cplx
   with k3 = 6e-17 litre second^-1
102. tot_minus_CaM_minus_CaMKII_minus_PSD_slash_CaM_minus_act_minus_286_minus_PSD_1: CaMKII_minus_CaM_minus_PSD [geometry_sbo_1_sbc_] + tot_minus_CaM_minus_CaMKII_minus_PSD [geometry_sbo_1_sbc_] <=> tot_minus_CaM_minus_CaMKII_minus_PSD_slash_CaM_minus_act_minus_286_minus_PSD_slash_CaM_minus_act_minus_286_minus_PSD_cplx [geometry_sbo_1_sbc_]
   rate = k1 * CaMKII_minus_CaM_minus_PSD * tot_minus_CaM_minus_CaMKII_minus_PSD - k2 * tot_minus_CaM_minus_CaMKII_minus_PSD_slash_CaM_minus_act_minus_286_minus_PSD_slash_CaM_minus_act_minus_286_minus_PSD_cplx
   with k1 = 7.8126e-20 litre^2 10^-6 mole^-1 second^-1, k2 = 2e-17 litre second^-1
103. tot_minus_CaM_minus_CaMKII_minus_PSD_slash_CaM_minus_act_minus_286_minus_PSD_2: tot_minus_CaM_minus_CaMKII_minus_PSD_slash_CaM_minus_act_minus_286_minus_PSD_slash_CaM_minus_act_minus_286_minus_PSD_cplx [geometry_sbo_1_sbc_] => CaMKII_minus_thr286_minus_CaM_minus_PSD [geometry_sbo_1_sbc_] + tot_minus_CaM_minus_CaMKII_minus_PSD [geometry_sbo_1_sbc_]
   rate = k3 * tot_minus_CaM_minus_CaMKII_minus_PSD_slash_CaM_minus_act_minus_286_minus_PSD_slash_CaM_minus_act_minus_286_minus_PSD_cplx
   with k3 = 5e-18 litre second^-1
104. tot_minus_CaM_minus_CaMKII_minus_PSD_slash_CaM_act_autoph_1: CaMKII_minus_PSD [geometry_sbo_1_sbc_] + tot_minus_CaM_minus_CaMKII_minus_PSD [geometry_sbo_1_sbc_] <=> tot_minus_CaM_minus_CaMKII_minus_PSD_slash_CaM_act_autoph_slash_CaM_act_autoph_cplx [geometry_sbo_1_sbc_]
   rate = k1 * CaMKII_minus_PSD * tot_minus_CaM_minus_CaMKII_minus_PSD - k2 * tot_minus_CaM_minus_CaMKII_minus_PSD_slash_CaM_act_autoph_slash_CaM_act_autoph_cplx
   with k1 = 3.12498e-19 litre^2 10^-6 mole^-1 second^-1, k2 = 8e-17 litre second^-1
105. tot_minus_CaM_minus_CaMKII_minus_PSD_slash_CaM_act_autoph_2: tot_minus_CaM_minus_CaMKII_minus_PSD_slash_CaM_act_autoph_slash_CaM_act_autoph_cplx [geometry_sbo_1_sbc_] => CaMKII_minus_thr286_minus_PSD [geometry_sbo_1_sbc_] + tot_minus_CaM_minus_CaMKII_minus_PSD [geometry_sbo_1_sbc_]
   rate = k3 * tot_minus_CaM_minus_CaMKII_minus_PSD_slash_CaM_act_autoph_slash_CaM_act_autoph_cplx
   with k3 = 2e-17 litre second^-1
106. AC_slash_AC1_minus_CaM_slash_kenz: AC_slash_ATP [geometry] => cAMP [geometry]
   modifier: AC_slash_AC1_minus_CaM [geometry] (raises the rate)
   rate = kcat * AC_slash_AC1_minus_CaM * AC_slash_ATP / (Km + AC_slash_ATP)
   with kcat = 4.05e-16 litre second^-1, Km = 299.998 litre^-1 10^-6 mole
   17 Feb 2005 Halved Vmax as the amount of enzyme has been doubled to get an integer value in the spine. 18 Feb 2005. Updated Km from BRENDA: EC No 4.6.1.1 Rat Km: 0.95 mM Turnover 12/sec. Human Km: 0.3 mM 12 umol/min/mg for mammalia, turnover is 12/sec See PMID 8663304 by Dessauer and Gilman JBC 271 1996 Unfortunately turnover range is from 34 down to 0.1 in different studies, according to BRENDA.
107. AC_slash_AC2_star__slash_kenz: AC_slash_ATP [geometry] => cAMP [geometry]
   modifier: AC_slash_AC2_star_ [geometry] (raises the rate)
   rate = kcat * AC_slash_AC2_star_ * AC_slash_ATP / (Km + AC_slash_ATP)
   with kcat = 1.8e-16 litre second^-1, Km = 300.002 litre^-1 10^-6 mole
   Reduced Km to match expt data for basal activation of AC2 by PKC. Now k1 = 2.9e-6, k2 = 72, k3 = 18 18 Feb: Raised Km to 300 based on BRENDA data. Unlikely to make much difference, given the vast amount of ATP.
108. AC_slash_cAMP_minus_PDE_slash_PDE_1: cAMP [geometry] + AC_slash_cAMP_minus_PDE [geometry] <=> AC_slash_cAMP_minus_PDE_slash_PDE_slash_PDE_cplx [geometry]
   rate = k1 * cAMP * AC_slash_cAMP_minus_PDE - k2 * AC_slash_cAMP_minus_PDE_slash_PDE_slash_PDE_cplx
   with k1 = 2.26802e-16 litre^2 10^-6 mole^-1 second^-1, k2 = 3.6e-15 litre second^-1
   Best rates are from Conti et al Biochem 34 7979-7987 1995. Though these are for the Sertoli cell form, it looks like they carry nicely into alternatively spliced brain form. See Sette et al JBC 269:28 18271-18274 Km ~2 uM, Vmax est ~ 10 umol/min/mg for pure form. Brain protein is 93 kD but this was 67. So k3 ~10, k2 ~40, k1 ~4.2e-6
109. AC_slash_cAMP_minus_PDE_slash_PDE_2: AC_slash_cAMP_minus_PDE_slash_PDE_slash_PDE_cplx [geometry] => AC_slash_AMP [geometry] + AC_slash_cAMP_minus_PDE [geometry]
   rate = k3 * AC_slash_cAMP_minus_PDE_slash_PDE_slash_PDE_cplx
   with k3 = 9e-16 litre second^-1
110. AC_slash_cAMP_minus_PDE_star__slash_PDE_star__1: cAMP [geometry] + AC_slash_cAMP_minus_PDE_star_ [geometry] <=> AC_slash_cAMP_minus_PDE_star__slash_PDE_star__slash_PDE_star__cplx [geometry]
   rate = k1 * cAMP * AC_slash_cAMP_minus_PDE_star_ - k2 * AC_slash_cAMP_minus_PDE_star__slash_PDE_star__slash_PDE_star__cplx
   with k1 = 4.53598e-16 litre^2 10^-6 mole^-1 second^-1, k2 = 7.2e-15 litre second^-1
   This form has about twice the activity of the unphosphorylated form. See Sette et al JBC 269:28 18271-18274 1994. We\'ll ignore cGMP effects for now.
111. AC_slash_cAMP_minus_PDE_star__slash_PDE_star__2: AC_slash_cAMP_minus_PDE_star__slash_PDE_star__slash_PDE_star__cplx [geometry] => AC_slash_AMP [geometry] + AC_slash_cAMP_minus_PDE_star_ [geometry]
   rate = k3 * AC_slash_cAMP_minus_PDE_star__slash_PDE_star__slash_PDE_star__cplx
   with k3 = 1.8e-15 litre second^-1
112. AC_slash_PDE1_slash_PDE1_1: cAMP [geometry] + AC_slash_PDE1 [geometry] <=> AC_slash_PDE1_slash_PDE1_slash_PDE1_cplx [geometry]
   rate = k1 * cAMP * AC_slash_PDE1 - k2 * AC_slash_PDE1_slash_PDE1_slash_PDE1_cplx
   with k1 = 1.89001e-17 litre^2 10^-6 mole^-1 second^-1, k2 = 6.003e-16 litre second^-1
   Rate is 1/6 of the CaM stim form. We\'ll just reduce all lf k1, k2, k3 so that the Vmax goes down 1/6.
113. AC_slash_PDE1_slash_PDE1_2: AC_slash_PDE1_slash_PDE1_slash_PDE1_cplx [geometry] => AC_slash_AMP [geometry] + AC_slash_PDE1 [geometry]
   rate = k3 * AC_slash_PDE1_slash_PDE1_slash_PDE1_cplx
   with k3 = 1.5003e-16 litre second^-1
114. AC_slash_CaM_dot_PDE1_slash_CaM_dot_PDE1_1: cAMP [geometry] + AC_slash_CaM_dot_PDE1 [geometry] <=> AC_slash_CaM_dot_PDE1_slash_CaM_dot_PDE1_slash_CaM_dot_PDE1_cplx [geometry]
   rate = k1 * cAMP * AC_slash_CaM_dot_PDE1 - k2 * AC_slash_CaM_dot_PDE1_slash_CaM_dot_PDE1_slash_CaM_dot_PDE1_cplx
   with k1 = 1.13398e-16 litre^2 10^-6 mole^-1 second^-1, k2 = 3.6e-15 litre second^-1
   Max activity ~10umol/min/mg in presence of lots of CaM. Affinity is low, 40 uM. k3 = 10, k2 = 40, k1 = (50/40) / 6e5.
115. AC_slash_CaM_dot_PDE1_slash_CaM_dot_PDE1_2: AC_slash_CaM_dot_PDE1_slash_CaM_dot_PDE1_slash_CaM_dot_PDE1_cplx [geometry] => AC_slash_AMP [geometry] + AC_slash_CaM_dot_PDE1 [geometry]
   rate = k3 * AC_slash_CaM_dot_PDE1_slash_CaM_dot_PDE1_slash_CaM_dot_PDE1_cplx
   with k3 = 9e-16 litre second^-1
116. PKC_minus_active_slash_phosph_minus_AC2_1: AC_slash_AC2 [geometry] + PKC_minus_active [geometry] <=> PKC_minus_active_slash_phosph_minus_AC2_slash_phosph_minus_AC2_cplx [geometry]
   rate = k1 * AC_slash_AC2 * PKC_minus_active - k2 * PKC_minus_active_slash_phosph_minus_AC2_slash_phosph_minus_AC2_cplx
   with k1 = 5.39995e-17 litre^2 10^-6 mole^-1 second^-1, k2 = 1.44e-15 litre second^-1
   Phorbol esters have little effect on AC1 or on the Gs-stimulation of AC2. So in this model we are only dealing with the increase in basal activation of AC2 induced by PKC k1 = 1.66e-6 k2 = 16 k3 =4
117. PKC_minus_active_slash_phosph_minus_AC2_2: PKC_minus_active_slash_phosph_minus_AC2_slash_phosph_minus_AC2_cplx [geometry] => AC_slash_AC2_star_ [geometry] + PKC_minus_active [geometry]
   rate = k3 * PKC_minus_active_slash_phosph_minus_AC2_slash_phosph_minus_AC2_cplx
   with k3 = 3.6e-16 litre second^-1

Rules and equations
- CaMKII_slash_tot_CaM_CaMKII = CaMKII_slash_CaMKII_minus_CaM + CaMKII_slash_CaMKII_minus_thr286_star__minus_CaM
- CaMKII_slash_tot_autonomous_CaMKII = CaMKII_slash_CaMKII_minus_thr286 + CaMKII_slash_CaMKII_star__star__star_ + basal_CaMKII_cyt
- tot_minus_auto_minus_PSD = CaMKII_minus_thr286_minus_PSD + CaMKII_star__star__star__minus_PSD + basal_CaMKII_PSD
- num_286P_minus_PSD = CaMKII_minus_thr286_minus_CaM_minus_PSD + CaMKII_minus_thr286_minus_PSD
- actCaMKII_minus_PSD = CaMKII_minus_thr286_minus_CaM_minus_PSD + CaMKII_minus_CaM_minus_PSD + tot_minus_auto_minus_PSD
- tot_CaMKII_PSD = actCaMKII_minus_PSD + CaMKII_minus_PSD + CaMKII_minus_thr305_minus_PSD
- tot_CaMKII_cyt = CaMKII_slash_CaMKII_minus_CaM + CaMKII_slash_CaMKII_minus_thr286_star__minus_CaM + CaMKII_slash_CaMKII_minus_thr286 + CaMKII_slash_CaMKII_star__star__star_ + CaMKII_slash_CaMK_minus_thr305 + CaMKII_slash_CaMKII + basal_CaMKII_cyt
- act_CaMKII_cyt = CaMKII_slash_tot_CaM_CaMKII + CaMKII_slash_tot_autonomous_CaMKII
- tot_minus_CaM_minus_CaMKII_minus_PSD = CaMKII_minus_thr286_minus_CaM_minus_PSD + CaMKII_minus_CaM_minus_PSD